Automatic matches of the figure's words to Homo sapiens gene names (unchecked): RASSF8

Caption: In mammalian cells, repair of DNA double-strand breaks occur via non-homologous end joining during all cell cycle phases and, depending on the structure of the ends, can generate small deletions or insertions (green) at the junction. In S and G2 phases of the cell cycle, resection of 5′ strands is much more efficient than in G1 or G0 phase. Removal of the 5′ strand generates a long, single-stranded 3′ end which is used for strand invasion into unbroken sister chromatids or homologous duplexes. One possible outcome is the formation of a double-Holliday junction and resolution as shown. Resection can also generate intermediates that are used in single-strand annealing, and resection-dependent DNA synthesis can also generate 3′ single-stranded ends that are joined by synthesis-dependent strand annealing. In S phase, lesions in the DNA template can produce single-ended DNA breaks which can be resolved by sister chromatid-mediated strand switching or by strand invasion during break-induced replication from a homologous template as shown (right). Single-ended breaks can also produce misrepair events such as translocations, insertions, and genome rearrangements.
Paper: Reconsidering pathway choice: a sequential model of mammalian DNA double-strand break pathway decisions. Tanya T. Paull. Curr Opin Genet Dev. ;71:55-62. PMC8671155, F1
Pathway figure: DNA double-strand break repair pathways
